Pathway: coenzyme A biosynthesis
Organism: Burkholderia mallei (strain ATCC 23344)

Class: Cofactor biosynthesis

Sub-pathway: CoA from (R)-pantothenate
Step 1 of 5: Type III pantothenate kinase, gene coaX (BMA0070), UniProt Q62MZ8, EC 2.7.1.33
  (R)-pantothenate + ATP = (R)-4'-phosphopantothenate + ADP + H(+) [RHEA:16373]
  Cofactors: NH4(+), K(+)
  Location: Cytoplasm
  Evidence for the pathway: by sequence model
Step 4 of 5: Phosphopantetheine adenylyltransferase, gene coaD (BMA3125), UniProt Q62FB8, EC 2.7.7.3
  (R)-4'-phosphopantetheine + ATP + H(+) = 3'-dephospho-CoA + diphosphate [RHEA:19801]
  Cofactors: Mg(2+)
  Location: Cytoplasm
  Evidence for the pathway: by sequence model
Step 5 of 5: Dephospho-CoA kinase, gene coaE (BMA2534), UniProt Q62GU3, EC 2.7.1.24
  3'-dephospho-CoA + ATP = ADP + CoA + H(+) [RHEA:18245]
  Location: Cytoplasm
  Evidence for the pathway: by sequence model
